EC 2.7.7.6: DNA-directed RNA polymerase (BRENDA) (part 4 of 10)
Reaction: nucleoside triphosphate + RNAn = diphosphate + RNAn+1

Protein in Escherichia phage T7: studied in [Patra 1992, Chung 1990, Huang 1997, Tornaletti 2003, Imburgio 2002, Woody 1998, Mizushina 2005a, Zaher 2004, Vaught 2004, Mizushina 2005b, Anand 2006, Castro 2007, Paschal 2008, Katzke 2010]; 1 (P00573) [Temiakov 2004, Kennedy 2007]
Natural substrates and products in Escherichia phage T7: nucleoside triphosphate + RNAn -> diphosphate + RNAn+1 (mediates fast promoter-independent extension of unstable nucleic acid complexes) [Zaher 2004]; nucleoside triphosphate + RNAn -> diphosphate + RNAn+1 (the single subunit DNA-dependent RNA polymerase from bacteriophage T7 catalyzes both promoterdependent transcription initiation and promoter-independent elongation) [Anand 2006]; nucleoside triphosphate + RNAn -> diphosphate + RNAn+1 (template is DNA) [Paschal 2008]
Substrates and products in Escherichia phage T7: ATP + RNAn -> diphosphate + RNAn+1 [Patra 1992, Imburgio 2002]; CTP + RNAn -> diphosphate + RNAn+1 [Patra 1992]; GTP + RNAn -> diphosphate + RNAn+1 [Patra 1992]; nucleoside triphosphate + RNAn -> diphosphate + RNAn+1 (the enzyme requires DNA as template) [Patra 1992, Chung 1990, Huang 1997, Tornaletti 2003, Imburgio 2002, Woody 1998]; UTP + RNAn -> diphosphate + RNAn+1 [Patra 1992]; dGTP + RNAn -> diphosphate + RNAn+1 [Huang 1997]; dUTP + RNAn -> diphosphate + RNAn+1 [Huang 1997]; nucleoside triphosphate + RNAn -> diphosphate + RNAn+1 (the catalytic specificity for ribonucleoside triphosphates vs. deoxynucleoside triphosphates during transcript elongation is 80) [Huang 1997]; rGTP + RNAn -> diphosphate + RNAn+1 [Huang 1997]; rUTP + RNAn -> diphosphate + RNAn+1 [Huang 1997]; nucleoside triphosphate + A10G2A2C2C -> ? (oligonucleotide extension) [Zaher 2004]; nucleoside triphosphate + A9G3A2C2C -> ? (oligonucleotide extension) [Zaher 2004]; nucleoside triphosphate + G2CAC2C -> ? (oligonucleotide extension) [Zaher 2004]; nucleoside triphosphate + promoter complex -> ? [Zaher 2004]; nucleoside triphosphate + RNAn -> diphosphate + RNAn+1 (short DNA or RNA substrates are good substrates for the enzyme) [Zaher 2004]; nucleoside triphosphate + T10G2T2C2C -> ? (oligonucleotide extension) [Zaher 2004]; nucleoside triphosphate + RNAn -> diphosphate + RNAn+1 (substrate specifically binds to the enzyme in the open conformation, where it is base paired with the acceptor template base, while Tyr639 provides discrimination of ribose versus deoxyribose substrates. Substrate selection occurs prior to the isomerization to the catalytically active conformation) [Temiakov 2004]; DNA + 5-[[(2-aminoethyl)amino]carbonyl]-UTP -> ? [Vaught 2004]; DNA + 5-[[(2-methylpropyl)amino]carbonyl]-UTP -> ? [Vaught 2004]; DNA + 5-[[(2-pyridinylmethyl)amino]carbonyl]-UTP -> ? [Vaught 2004]; DNA + 5-[[(4-pyridinylmethyl)amino]carbonyl]-UTP -> ? [Vaught 2004]; DNA + 5-[[benzylamino]carbonyl]-UTP -> ? [Vaught 2004]; DNA + 5-[[[2-(1H-imidazol-4-yl)ethyl]amino]carbonyl]-UTP -> ? [Vaught 2004]; DNA + 5-[[[2-(1H-indol-3-yl)ethyl]amino]carbonyl]-1-deazaUTP -> ? [Vaught 2004]; nucleoside triphosphate + RNAn -> diphosphate + RNAn+1 (T7 RNAP undergoes a slow conformational change to form an elongation competent complex with the promoter-free substrate. The complex binds to a correct NTP and incorporates the nucleoside monophosphate into RNA primer very efficiently. In the presence of inorganic pyrophosphate, the elongation complex catalyzes the reverse pyrophosphorolysis reaction at a maximum rate of 0.8 per s) [Anand 2006]
Substrates and products in Escherichia phage T7: nucleoside triphosphate + RNAn -> diphosphate + RNAn+1 (mechanism for de novo RNA synthesis, transcription begins with a marked preference for GTP at the +1 and +2 positions) [Kennedy 2007]; nucleoside triphosphate + RNAn -> diphosphate + RNAn+1 (two proton transfer occurs in the transition state for nucleotidyl-transfer reaction. Associative-like transition-state structure) [Castro 2007]
Metals and ions in Escherichia phage T7: Mg2+ (required) [Paschal 2008]
Inhibitors (-) in Escherichia phage T7: cisplatin (a single cisplatin 1,2-d(CG) intrastrand cross-link or a single cisplatin 1,3-d(GTG) intrastrand cross-link is a strong block to the enzyme. The efficiency of the block at a cisplatin 1,2-d(GG) intrastrand cross-link is similar in several different nucleotide sequence contexts. Some blockage is also observed when the single cisplatin 1,3-d(GTG) intrastrand cross-link is located in the non-transcribed strand. Cisplatin-induced lesions in the transcribed DNA strand constitute a strong physical barrier to RNA polymerase progression) [Tornaletti 2003]; no inhibition by epigallocatechin gallate [Mizushina 2005a]; no inhibition by ent-16-ketobeyeran-19-oic acid, i.e. isosteviol, and related compounds [Mizushina 2005b]
KM in Escherichia phage T7: 0.079-0.107 mM for UTP (wild-type enzyme) [Patra 1992]; 0.14-0.142 mM for ATP (wild-type enzyme) [Patra 1992]; 0.143-0.18 mM for CTP (wild-type enzyme) [Patra 1992]; 0.234 mM for GTP (wild-type enzyme) [Patra 1992]; 0.0103 mM for rGTP (pH 8.0, 37°C, rGTP as elongation substrate during dinucleotide synthesis, activation by Mn2+, wild-type enzyme) [Huang 1997]; 0.0104 mM for rGTP (pH 8.0, 37°C, rGTP as elongation substrate during dinucleotide synthesis, activation by Mg2+, mutant enzyme Y639F) [Huang 1997]; 0.015 mM for dGTP (pH 8.0, 37°C, dGTP as elongation substrate during dinucleotide synthesis, activation by Mg2+, mutant enzyme Y639F) [Huang 1997]; 0.0153 mM for rGTP (pH 8.0, 37°C, rGTP as elongation substrate during dinucleotide synthesis, activation by Mn2+, mutant enzyme Y639F) [Huang 1997]; 0.0175 mM for rGTP (pH 8.0, 37°C, rGTP as elongation substrate during dinucleotide synthesis, activation by Mg2+, wild-type enzyme) [Huang 1997]; 0.025 mM for dGTP (pH 8.0, 37°C, dGTP as elongation substrate during dinucleotide synthesis, activation by Mg2+, mutant enzyme Y639F) [Huang 1997]; 0.036 mM for rUTP (pH 8.0, 37°C, activation by Mn2+, wild-type enzyme) [Huang 1997]; 0.041 mM for rUTP (pH 8.0, 37°C, activation by Mg2+, wild-type enzyme) [Huang 1997]; 0.21 mM for rGTP (pH 8.0, 37°C, initiating nucleotide in rGrA synthesis, mutant enzyme S641A) [Huang 1997]; 0.22 mM for rGTP (pH 8.0, 37°C, initiating nucleotide in rGrA synthesis, mutant enzyme Y639F/S641A) [Huang 1997]; 0.25 mM for rGTP (pH 8.0, 37°C, initiating nucleotide in rGrA synthesis, wild-type enzyme) [Huang 1997]; 0.32 mM for rGTP (pH 8.0, 37°C, initiating nucleotide in rGrA synthesis, mutant enzyme Y639F) [Huang 1997]; 0.387 mM for dGTP (pH 8.0, 37°C, dGTP as elongation substrate during dinucleotide synthesis, activation with Mn2+) [Huang 1997]; 0.75 mM for dGTP (pH 8.0, 37°C, initiating nucleotide in dGrA synthesis, mutant enzyme Y639F) [Huang 1997]; 0.85 mM for dGTP (pH 8.0, 37°C, dGTP as elongation substrate during dinucleotide synthesis, activation by Mg2+, wild-type enzyme) [Huang 1997]; 0.88 mM for dGTP (pH 8.0, 37°C, initiating nucleotide in rGrA synthesis, wild-type enzyme) [Huang 1997]; 1.1 mM for dGTP (pH 8.0, 37°C, initiating nucleotide in dGrA synthesis, mutant enzyme Y639F/S641A) [Huang 1997]; 1.2 mM for dUTP (pH 8.0, 37°C, activation by Mg2+, wild-type enzyme) [Huang 1997]; 1.4 mM for dGTP (pH 8.0, 37°C, initiating nucleotide in dGrA synthesis, wild-type enzyme) [Huang 1997]
KM in Escherichia phage T7: 1.7 mM for dUTP (pH 8.0, 37°C, activation by Mg2+, wild-type enzymes) [Huang 1997]; 0.0095 mM for ATP (pH 7.9, 37°C, wild-type enzyme) [Imburgio 2002]; 0.016 mM for ATP (pH 7.9, 37°C, mutant enzyme W422A) [Imburgio 2002]; 0.036 mM for ATP (pH 7.9, 37°C, mutant enzyme Y427A) [Imburgio 2002]; 0.067 mM for ATP (pH 7.9, 37°C, mutant enzyme D421A) [Imburgio 2002]; 0.137 mM for ATP (pH 7.9, 37°C, mutant enzyme R423A) [Imburgio 2002]; 0.282 mM for ATP (pH 7.9, 37°C, mutant enzyme R425K) [Imburgio 2002]; 0.384 mM for ATP (pH 7.9, 37°C, mutant enzyme R425A) [Imburgio 2002]; 0.000016 mM for promoter complex [Zaher 2004]; 0.0018 mM for T10G2T2C2C [Zaher 2004]; 0.018 mM for A10G2A2C2C [Zaher 2004]; 0.041 mM for A9G3A2C2C [Zaher 2004]; 0.043 mM for G2CAC2C [Zaher 2004]; relative KM-values for UTP derivatives [Vaught 2004]
kcat in Escherichia phage T7: 0.1 s-1 for dGTP (pH 8.0, 37°C, initiating nucleotide in dGrA synthesis, mutant enzyme Y639F/S641A) [Huang 1997]; 0.22 s-1 for dGTP (pH 8.0, 37°C, initiating nucleotide in dGrA synthesis, wild-type enzyme) [Huang 1997]; 0.25 s-1 for rGTP (pH 8.0, 37°C, initiating nucleotide in rGrA synthesis, mutant enzyme Y639F/S641A) [Huang 1997]; 0.26 s-1 for rGTP (pH 8.0, 37°C, initiating nucleotide in rGrA synthesis, wild-type enzyme) [Huang 1997]; 0.28 s-1 for rGTP (pH 8.0, 37°C, initiating nucleotide in rGrA synthesis, mutant enzyme Y639F) [Huang 1997]; 0.32 s-1 for dGTP (pH 8.0, 37°C, initiating nucleotide in dGrA synthesis, mutant enzyme S641A) [Huang 1997]; 0.34 s-1 for dGTP (pH 8.0, 37°C, initiating nucleotide in dGrA synthesis, mutant enzyme Y639F) [Huang 1997]; 0.38 s-1 for rGTP (pH 8.0, 37°C, initiating nucleotide in rGrA synthesis, mutant enzyme S641A) [Huang 1997]; 0.00065 s-1 for ATP (pH 7.9, 37°C, mutant enzyme R425A) [Imburgio 2002]; 0.0013 s-1 for ATP (pH 7.9, 37°C, mutant enzyme R423A) [Imburgio 2002]; 0.005 s-1 for ATP (pH 7.9, 37°C, mutant enzyme D421A) [Imburgio 2002]; 0.0135 s-1 for ATP (pH 7.9, 37°C, mutant enzyme R425K) [Imburgio 2002]; 0.253 s-1 for ATP (pH 7.9, 37°C, mutant enzyme Y427A) [Imburgio 2002]; 0.35 s-1 for ATP (pH 7.9, 37°C, mutant enzyme W422A) [Imburgio 2002]; 0.482 s-1 for ATP (pH 7.9, 37°C, wild-type enzyme) [Imburgio 2002]; 0.03 s-1 for G2CAC2C [Zaher 2004]; 0.23 s-1 for T10G2T2C2C [Zaher 2004]; 0.26 s-1 for A10G2A2C2C [Zaher 2004]; 4 s-1 for A9G3A2C2C [Zaher 2004]; 8.3 s-1 for promoter complex [Zaher 2004]
Variants in Escherichia phage T7: RNAP mutants: the N-terminal region of T7 RNAP contains a nascent RNA binding site that functions to retain the nascent chain within the ternary complex. The region surrounding residue 240 is involved in binding the initiating NTP. Residues at the very C terminus of T7 RNAP are involved in binding the elongating NTP [Patra 1992]; S641A (mutation reduces activity in presence of Mg2+ to 93% of the activity of the wild-type enzyme) [Huang 1997]; Y639/S641A (mutation reduces activity in presence of Mg2+ to 89% of the activity of the wild-type enzyme) [Huang 1997]; Y639C (mutation reduces activity in presence of Mg2+ to 7.5% of the activity of the wild-type enzyme. The mutation reduces the catalytic specificity for ribonucleoside triphosphates versus deoxynucleoside triphosphates during transcript elongation, which is about 80 for the wild-type enzyme. The remaining specificity factor is 11) [Huang 1997]; Y639F (mutation reduces the catalytic specificity for ribonucleoside triphosphates vs deoxynucleoside triphosphates during transcript elongation, which is about 80 for the wild-type enzyme by a factor of 20 and largely eliminates the KM-difference between rNTPs and dNTPs. The remaining specificity factor of 4 is turnover-number-mediated and is nearly eliminated if Mn2+ is substituted for Mg2+ in the reaction. Mn2+ substitution does not significantly affect the Km difference between rNTPs and dNTPs) [Huang 1997]; Y639H (mutation reduces activity in presence of Mg2+ to 3.7% of the activity of the wild-type enzyme) [Huang 1997]; Y639L (mutation reduces activity in presence of Mg2+ to 43% of the activity of the wild-type enzyme. The mutation reduces the catalytic specificity for ribonucleoside triphosphates versus deoxynucleoside triphosphates during transcript elongation, which is about 80 for the wild-type enzyme. The remaining specificity factor is 11) [Huang 1997]; Y639M (mutation reduces activity in presence of Mg2+ to 50% of the activity of the wild-type enzyme. The mutation reduces the catalytic specificity for ribonucleoside triphosphates versus deoxynucleoside triphosphates during transcript elongation, which is about 80 for the wild-type enzyme. The remaining specificity factor is 5.5) [Huang 1997]; Y639Q (mutation reduces activity in presence of Mg2+ to 1% of the activity of the wild-type enzyme. The mutation reduces the catalytic specificity for ribonucleoside triphosphates vs deoxynucleoside triphosphates during transcript elongation, which is about 80 for the wild-type enzyme. The remaining specificity factor is 4.5) [Huang 1997]
Variants in Escherichia phage T7: Y639T (mutation reduces activity in presence of Mg2+ to 1.3% of the activity of the wild-type enzyme. The mutation reduces the catalytic specificity for ribonucleoside triphosphates versus deoxynucleoside triphosphates during transcript elongation, which is about 80 for the wild-type enzyme. The remaining specificity factor is 6.5) [Huang 1997]; Y639V (mutation reduces activity in presence of Mg2+ to 4.3% of the activity of the wild-type enzyme. The mutation reduces the catalytic specificity for ribonucleoside triphosphates versus deoxynucleoside triphosphates during transcript elongation, which is about 80 for the wild-type enzyme. The remaining specificity factor is 19) [Huang 1997]; D421A (mutation results in an enzyme with reduced activity and altered patterns of transcription) [Imburgio 2002]; D421T (mutation results in an enzyme with reduced activity and altered patterns of transcription) [Imburgio 2002]; R423A (mutation results in an enzyme with reduced activity and altered patterns of transcription) [Imburgio 2002]; R423K (mutation results in an enzyme with reduced activity and altered patterns of transcription) [Imburgio 2002]; R425K (mutation results in an enzyme with reduced activity and altered patterns of transcription) [Imburgio 2002]; W422A (mutation results in an enzyme that has nearly normal levels of activity and exhibits patterns of transcription that are similar to that of the wild-type enzyme) [Imburgio 2002]; W422F (mutation results in an enzyme that has nearly normal levels of activity and exhibits patterns of transcription that are similar to that of the wild-type enzyme) [Imburgio 2002]; W422R (mutation results in an enzyme that has nearly normal levels of activity and exhibits patterns of transcription that are similar to that of the wild-type enzyme) [Imburgio 2002]; W422S (mutation results in an enzyme that has nearly normal levels of activity and exhibitspatterns of transcription that arew similar to that of the wild-type enzyme) [Imburgio 2002]; K631R (the fraction of catalytically active E form is 38% compared to 100% for the wild-type enzyme. The synthesis of long transcripts is markedly diminished for the mutant due to decreasing processivity) [Woody 1998]; Y639F (the fraction of catalytically active E form is 32% compared to 100% for the wild-type enzyme) [Woody 1998]
Subunits in Escherichia phage T7: existence of two possible conformers: E and EĀ that are in rapid equilibrium. Both forms can form the quarternary complex, but only the E form is capable of catalyzing phosphodiester bond formation [Woody 1998]; monomer [Anand 2006]
pH optimum in Escherichia phage T7: 7.5 (assay at) [Paschal 2008]
Temperature optimum in Escherichia phage T7: 37 °C (assay at) [Paschal 2008]
Crystal structure in Escherichia phage T7: crystallographic structure at 4.0 A [Chung 1990]; T7 RNAP elonation complex [Temiakov 2004]
Cloning in Escherichia phage T7: construction of plasmids with polylinker cloning sites adjacent to the RNA polymerase promoter [Paschal 2008]; expression of the T7 RNA polymerase tagged with yellow fluorescent protein and His6 in Rhodobacter capsulatus strain B10S establishing an additional expression system for the enzyme, method optimization and system evaluation, comparison to the Escherichia coli strain BL21(DE3) expression system, both using the expression vector pRhotHi-2-yfp-His6, overview. T7 RNA polymerase subcloning in Escherichia coli strain DH5alpha. Quantitative expression analysis, overview [Katzke 2010]
Application in Escherichia phage T7: synthesis (the enzyme is useful for in vitro transcription reactions to produce preparative quantities of transcribed RNA and labeled RNA probes, transcripts thousands of nucleotides in length, as are the major applications of these reactions, method evaluation, overview. Phage T7 RNA polymerase is an extremely processive enzyme in high-yield transcription of DNA sequences inserted downstream from the corresponding T7 promoter, applications overview) [Paschal 2008]
Names used in Escherichia phage T7: RNAP [Zaher 2004, Anand 2006]; T7 RNAP [Temiakov 2004]; T7 RNA polymerase [Mizushina 2005b, Katzke 2010]; DNA-dependent RNA polymerase [Paschal 2008]

Protein in Thermus thermophilus: HB8 [Wnendt 1990, Xue 2000]; studied in [Sousa 2008, Svetlov 2009, Belogurov 2009, Seibold 2010]; rpoA (Q5SHR6), rpoB (Q8RQE9), rpoC (Q8RQE8), rpoZ (Q8RQE7) (Q5SHR6: subunit alpha, Q8RQE9: subunit beta, Q8RQE8: subunit beta', Q8RQE7: subunit omega) [Ooi 2018]
Natural substrates and products in Thermus thermophilus: nucleoside triphosphate + RNAn -> diphosphate + RNAn+1 (the enzyme can bind to DNA containing the lambdaPR promoter, form an open complex and initiate transcription in a temperature-dependent manner. The organism relies on the high temperature of its environment to provide the thermal energy required to stimulate open promoter complex formation, initiate transcription, and facilitate the conformational changes in RNA polymerase that results in nucleotide incorporation) [Xue 2000]; multi-subunit DNA-dependent RNA polymerases synthesize RNA molecules thousands of nucleotides long. The reiterative reaction of nucleotide condensation occurs at rates of tens of nucleotides per second, invariably linked to the translocation of the enzyme along the DNA template, or threading of the DNA and the nascent RNA molecule through the enzyme. Reiteration of the nucleotide addition/translocation cycle without dissociation from the DNA and RNA requires both isomorphic and metamorphic conformational flexibility of a magnitude substantial enough to accommodate the requisite molecular motions [Svetlov 2009]; ATP + RNAn -> diphosphate + RNAn+1 [Seibold 2010]; CTP + RNAn -> diphosphate + RNAn+1 [Seibold 2010]; GTP + RNAn -> diphosphate + RNAn+1 [Seibold 2010]
Substrates and products in Thermus thermophilus: nucleoside triphosphate + RNAn -> diphosphate + RNAn+1 (calf thymus DNA as template) [Wnendt 1990]; nucleoside triphosphate + RNAn -> diphosphate + RNAn+1 (the enzyme requires DNA as template) [Wnendt 1990, Xue 2000]; RNAP adds nucleotides to the 3'-end of the growing RNA and translocates reiteratively, in single nucleotide steps. Translocation mechanism models, concerning conformational changes, allosteric effects and isomerization, and model evaluation, overview [Svetlov 2009]; the RNAP clamp head domain constitutes the wall of the main channel opposite the catalytic centre and forms crucial contacts with the DNA template strand in the elongation complex [Belogurov 2009]
Metals and ions in Thermus thermophilus: KCl (optimal activity at pH 8.5 is obtained in presence of 18 mM MgCl2, 200 mM KCl, 1 mM thermine and 1 mM spermidine) [Wnendt 1990]; Mg2+ (optimal activity at pH 8.5 is obtained in presence of 18 mM MgCl2, 200 mM KCl, 1 mM thermine and 1 mM spermidine) [Wnendt 1990]; Mg2+ (bound at the active site) [Belogurov 2009]; Mg2+ (required) [Seibold 2010]
Activators (+) in Thermus thermophilus: spermidine (optimal activity at pH 8.5 is obtained in presence of 18 mM MgCl2, 200 mM KCl, 1 mM thermine and 1 mM spermidine) [Wnendt 1990]; thermine (optimal activity at pH 8.5 is obtained in presence of 18 mM MgCl2, 200 mM KCl, 1 mM thermine and 1 mM spermidine) [Wnendt 1990]
Inhibitors (-) in Thermus thermophilus: MnCl2 (in presence of 10 mM MgCl2) [Wnendt 1990]; myxopyronin (produced by the bacteria Myxococcus fulvus, inhibits initiation of RNA polymerase transcription and binding complex structure. The compounds inhibits the enzyme also from rifamycin- or multidrug-resistant bacteria. the inhibition mechanism proceeds via inhibiting DNA binding rather than affecting transcription complex stability or processivity following DNA binding, overview) [Sousa 2008]; rifamycin [Sousa 2008]; myxopyronin (inhibits bacterial RNA polymerase and inhibits transcription on the artificially melted promoters, inhibition mechanism, overview. The antibiotic binds to a pocket deep inside the RNAP clamp head domain, which interacts with the DNA template in the transcription bubble, binding of dMyx stabilizes refolding of the beta'-subunit switch-2 segment, resulting in a configuration that might indirectly compromise binding to, or directly clash with, the melted template DNA strand, binding structure, overview. Antibiotic binding does not prevent nucleation of the promoter DNA melting but instead blocks its propagation towards the active site. dMyx binds in the pocket deep inside the RNAP clamp head domain. Mutations designed in switch-2 mimic the dMyx effects on promoter complexes in the absence of antibiotic) [Belogurov 2009]; Streptolydigin (the antibiotic binds to a Tt RNAP TEC with an open trigger loop) [Seibold 2010]; protein gp76 (the Thermus phage protein binds within the RNAP cleft and occupies the path of the template DNA strand at positions -11 to -4, relative to the transcription start site at +1. Thus, gp76 obstructs the formation of an open promoter complex and prevents transcription by Thermus thermophilus RNAP from most host promoters) [Ooi 2018]
Specific activity in Thermus thermophilus: 0.03 µmol/min/mg [Wnendt 1990]
Function in Thermus thermophilus: malfunction (reverse translocation, i.e. backtracking, by a distance of one or more nucleotides disrupts the configuration of the catalytic center, leading to a temporary, spontaneously resolved, halt of the RNAP, called pausing, or to a transition into an irreversible arrested state. The latter can be restored to functionality by the endonucleolytic cleavage of the RNA or by pushing the backtracked complex from behind. Non-backtracked paused complexes are also described for bacterial RNAPs, where addition of the incoming NTP is hindered owing to isomerization of the active site into an inactive conformation) [Svetlov 2009]; malfunction (R428A RNAP is instable) [Seibold 2010]; modeling of Tt RNAP TEC containing a closed, catalytic trigger helix conformation. RNA polymerase in a catalytic conformation demonstrates that the active site dNMP-NTP base pair must be substantially dehydrated to support full active site closing and optimum conditions for phosphodiester bond synthesis. An active site latch assembly that includes a key trigger helix residue beta' H1242 and highly conserved active site residues beta E445 and R557 appears to help regulate active site hydration/dehydration. Molecular dynamics simulations, overview [Seibold 2010]; drug target (the template-DNA binding site is a target site for developing antibacterial agents) [Ooi 2018]; RNA polymerase is a major target of gene regulation [Ooi 2018]
Variants in Thermus thermophilus: simulation of diverse McJ25-resistant mutations and their effects on enzyme activity, overview [Seibold 2010]; R428A (site-directed mutagenesis, designed based on substitutions at the homologous position (Rpb2 R512) of Saccharomyces cerevisiae RNAP II, used as a reference structure, molecular dynamics simulations with starting Tt RNAP TEC structure, PDB 205J, that is in a strained, catalytic conformation that responds very sensitively to the R428A substitution but is stable for wild-type enzyme, overview. Long range conformational coupling linking a dynamic segment of the bridge alpha-helix, the extended fork loop, the active site, and the trigger loop-trigger helix is apparent and adversely affected in beta R428A RNAP. The R428A substitution is instable in the i+1 dTMP-ATP base pair, as indicated by fluctuations in the dTMP O4-ATP N6 base pairing distance in R428A) [Seibold 2010]
Subunits in Thermus thermophilus: betax,betax,alpha,x,sigmax, x * 140000 + x * 170000 + x * 40000 + x * 92000, SDS-PAGE [Wnendt 1990]; betax,betax,alphax,sigmax,sigmax, x * 170000 + x * 140000 + x * 40000 + x * 90000 + x * 60000, SDS-PAGE [Xue 2000]; conformational plasticity of the active center and importance of the bridge helix structure for enzyme activity, overview [Svetlov 2009]
Molecular weight in Thermus thermophilus: 40000 Da (betax,betax,alpha,x,sigmax, x * 140000 + x * 170000 + x * 40000 + x * 92000, SDS-PAGE) [Wnendt 1990]; 92000 Da (betax,betax,alpha,x,sigmax, x * 140000 + x * 170000 + x * 40000 + x * 92000, SDS-PAGE) [Wnendt 1990]; 140000 Da (betax,betax,alpha,x,sigmax, x * 140000 + x * 170000 + x * 40000 + x * 92000, SDS-PAGE) [Wnendt 1990]; 170000 Da (betax,betax,alpha,x,sigmax, x * 140000 + x * 170000 + x * 40000 + x * 92000, SDS-PAGE) [Wnendt 1990]; 40000 Da (betax,betax,alphax,sigmax,sigmax, x * 170000 + x * 140000 + x * 40000 + x * 90000 + x * 60000, SDS-PAGE) [Xue 2000]; 60000 Da (betax,betax,alphax,sigmax,sigmax, x * 170000 + x * 140000 + x * 40000 + x * 90000 + x * 60000, SDS-PAGE) [Xue 2000]; 90000 Da (betax,betax,alphax,sigmax,sigmax, x * 170000 + x * 140000 + x * 40000 + x * 90000 + x * 60000, SDS-PAGE) [Xue 2000]; 140000 Da (betax,betax,alphax,sigmax,sigmax, x * 170000 + x * 140000 + x * 40000 + x * 90000 + x * 60000, SDS-PAGE) [Xue 2000]; 170000 Da (betax,betax,alphax,sigmax,sigmax, x * 170000 + x * 140000 + x * 40000 + x * 90000 + x * 60000, SDS-PAGE) [Xue 2000]
pH optimum in Thermus thermophilus: 7.6 (assay at) [Seibold 2010]
Temperature optimum in Thermus thermophilus: 65 °C [Wnendt 1990]; 25 °C (assay at) [Seibold 2010]
Crystal structure in Thermus thermophilus: sitting-drop vapor diffusion technique, cocrystallization of the Thermus thermophilus RNAP holoenzyme and gp39 [Ooi 2018]
Application in Thermus thermophilus: drug development (the enzyme is a target for drug design) [Sousa 2008]
Names used in Thermus thermophilus: RNA polymerase [Sousa 2008, Svetlov 2009, Belogurov 2009]; RNAP [Sousa 2008, Svetlov 2009, Belogurov 2009, Seibold 2010, Ooi 2018]; DNA-dependent RNA polymerase [Svetlov 2009]; multi-subunit RNA polymerase [Seibold 2010]

References:
[Patra 1992] Patra, D.; Lafer, E.M.; Sousa, R. Isolation and characterization of mutant bacteriophage T7 RNA polymerases (1992), J. Mol. Biol., 224, 307-318.
[Wnendt 1990] Wnendt, S.; Hartmann, R.K.; Ulbrich, N.; Erdmann, V.A. Isolation and physical properties of the DNA-directed RNA polymerase from Thermus thermophilus HB8 (1990), Eur. J. Biochem., 191, 467-472.
[Chung 1990] Chung, Y.J.; Sousa, R.; Rose, J.P.; Lafer, E.; Wang, B.C. Crystallographic structure of phage T7 RNA polymerase at resolution of 4.0 A (1990), Struct. Funct. Nucleic Acids Proteins (Wu, F. Y. -H. , Wu, C. -W. , Eds. ) Raven, New York, 55-59.
[Huang 1997] Huang, Y.; Beaudry, A.; McSwiggen, J.; Sousa, R. Determinants of ribose specificity in RNA polymerization: effects of Mn2+ and deoxynucleoside monophosphate incorporation into transcripts (1997), Biochemistry, 36, 13718-13728.
[Xue 2000] Xue, Y.; Hogan, B.P.; Erie, D.A. Purification and initial characterization of RNA polymerase from Thermus thermophilus strain HB8 (2000), Biochemistry, 39, 14356-14362.
[Tornaletti 2003] Tornaletti, S.; Patrick, S.M.; Turchi, J.J.; Hanawalt, P.C. Behavior of T7 RNA polymerase and Mammalian RNA polymerase II at site-specific cisplatin adducts in the template DNA (2003), J. Biol. Chem., 278, 35791-35797.
[Imburgio 2002] Imburgio, D.; Anikin, M.; McAllister, W.T. Effects of substitutions in a conserved DX2GR sequence motif, found in many DNA-dependent nucleotide polymerases, on transcription by T7 RNA polymerase (2002), J. Mol. Biol., 319, 37-51.
[Woody 1998] Woody, A.Y.M.; Osumi-Davis, P.A.; Hiremath, M.M.; Woody, R.W. Pre-steady-state and steady-state kinetic studies on transcription initiation catalyzed by T7 RNA polymerase and its active-site mutants K631R and Y639F (1998), Biochemistry, 37, 15958-15964.
[Mizushina 2005a] Mizushina, Y.; Saito, A.; Tanaka, A.; Nakajima, N.; Kuriyama, I.; Takemura, M.; Takeuchi, T.; Sugawara, F.; Yoshida, H. Structural analysis of catechin derivatives as mammalian DNA polymerase inhibitors (2005), Biochem. Biophys. Res. Commun., 333, 101-109.
[Zaher 2004] Zaher, H.S.; Unrau, P.J. T7 RNA polymerase mediates fast promoter-independent extension of unstable nucleic acid complexes (2004), Biochemistry, 43, 7873-7880.
[Temiakov 2004] Temiakov, D.; Patlan, V.; Anikin, M.; McAllister, W.T.; Yokoyama, S.; Vassylyev, D.G. Structural basis for substrate selection by T7 RNA polymerase (2004), Cell, 116, 381-391.
[Vaught 2004] Vaught, J.D.; Dewey, T.; Eaton, B.E. T7 RNA polymerase transcription with 5-position modified UTP derivatives (2004), J. Am. Chem. Soc., 126, 11231-11237.
[Mizushina 2005b] Mizushina, Y.; Akihisa, T.; Ukiya, M.; Hamasaki, Y.; Murakami-Nakai, C.; Kuriyama, I.; Takeuchi, T.; Sugawara, F.; Yoshida, H. Structural analysis of isosteviol and related compounds as DNA polymerase and DNA topoisomerase inhibitors (2005), Life Sci., 77, 2127-2140.
[Anand 2006] Anand, V.S.; Patel, S.S. Transient state kinetics of transcription elongation by T7 RNA polymerase (2006), J. Biol. Chem., 281, 35677-35685.
[Kennedy 2007] Kennedy, W.P.; Momand, J.R.; Yin, Y.W. Mechanism for de novo RNA synthesis and initiating nucleotide specificity by T7 RNA polymerase (2007), J. Mol. Biol., 370, 256-268.
[Castro 2007] Castro, C.; Smidansky, E.; Maksimchuk, K.R.; Arnold, J.J.; Korneeva, V.S.; Goette, M.; Konigsberg, W.; Cameron, C.E. Two proton transfers in the transition state for nucleotidyl transfer catalyzed by RNA- and DNA-dependent RNA and DNA polymerases (2007), Proc. Natl. Acad. Sci. USA, 104, 4267-4272.
[Sousa 2008] Sousa, R. Tie me up, tie me down: inhibiting RNA polymerase (2008), Cell, 135, 205-207.
[Svetlov 2009] Svetlov, V.; Nudler, E. Macromolecular micromovements: how RNA polymerase translocates (2009), Curr. Opin. Struct. Biol., 19, 701-707.
[Paschal 2008] Paschal, B.M.; McReynolds, L.A.; Noren, C.J.; Nichols, N.M. RNA polymerases (2008), Curr. Protoc. Mol. Biol., Chapter 3, Unit3.8.
[Belogurov 2009] Belogurov, G.A.; Vassylyeva, M.N.; Sevostyanova, A.; Appleman, J.R.; Xiang, A.X.; Lira, R.; Webber, S.E.; Klyuyev, S.; Nudler, E.; Artsimovitch, I.; Vassylyev, D.G. Transcription inactivation through local refolding of the RNA polymerase structure (2009), Nature, 457, 332-335.
[Katzke 2010] Katzke, N.; Arvani, S.; Bergmann, R.; Circolone, F.; Markert, A.; Svensson, V.; Jaeger, K.E.; Heck, A.; Drepper, T. A novel T7 RNA polymerase dependent expression system for high-level protein production in the phototrophic bacterium Rhodobacter capsulatus (2010), Protein Expr. Purif., 69, 137-146.
[Seibold 2010] Seibold, S.A.; Singh, B.N.; Zhang, C.; Kireeva, M.; Domecq, C.; Bouchard, A.; Nazione, A.M.; Feig, M.; Cukier, R.I.; Coulombe, B.; Kashlev, M.; Hampsey, M.; Burton, Z.F. Conformational coupling, bridge helix dynamics and active site dehydration in catalysis by RNA polymerase (2010), Biochim. Biophys. Acta, 1799, 575-587.
[Ooi 2018] Ooi, W.Y.; Murayama, Y.; Mekler, V.; Minakhin, L.; Severinov, K.; Yokoyama, S.; Sekine, S.I. A Thermus phage protein inhibits host RNA polymerase by preventing template DNA strand loading during open promoter complex formation (2018), Nucleic Acids Res., 46, 431-441 .